Organism: Anaplasma phagocytophilum (strain HZ)

Sub-pathway: heme A from heme O
Step 1 of 1: Heme A synthase, gene ctaA (APH_0123), UniProt Q2GLK1, EC 1.17.99.9
  Fe(II)-heme o + 2 A + H2O => Fe(II)-heme a + 2 AH2 [RHEA:63388]
  Cofactors: heme b
  Location: Cell membrane; Multi-pass membrane protein
  Evidence for the pathway: by sequence model

Pathway: heme A biosynthesis (porphyrin-containing compound metabolism) in Anaplasma phagocytophilum (strain HZ).
